Possible Homo sapiens genes, matched automatically to the figure's text: IL10, IL6, MTOR

Caption: Schematic representation of the effect of Triolein on brain damage after ischemic stroke. Triolein, as demonstrated in a mouse model of middle cerebral artery occlusion (MCAO/R) through the Suture-Occluded Method, exhibited notable efficacy in reducing cerebral infarction size and facilitating the recovery of neurological function. Mechanistically, Triolein activated the AKT/mTOR signaling pathway, further inhibited the autophagy process, inhibited the release of inflammatory factors, decreased the polarization of M1 microglia, and increased the survival of HT22 cells. The observed effects were found to be partially counteracted by the administration of GSK-690693 and Bafilomycin A1. Created with BioRender.com
Paper: Triolein alleviates ischemic stroke brain injury by regulating autophagy and inflammation through the AKT/mTOR signaling pathway. Chaoqun Wang, et al. Mol Med. 2024;30(NA). PMC11622655, F1
Pathway figure: Effect of Triolein on brain damage after ischemic stroke
